Regulator: RCOR2 (REST corepressor 2)
Species: Homo sapiens
Database: CollecTRI2
Regulator class: DNA-binding transcription factor
Content: signed links from curated resources and from text mining of abstracts (ExTRI2); counts in brackets are statements of an increase or a decrease

Activated targets (2):
- MMP13 (matrix metallopeptidase 13): ExTRI2; PMID 37442513
- ADAMTS5 (ADAM metallopeptidase with thrombospondin type 1 motif 5): ExTRI2; PMID 37442513

Repressed targets (14):
- DAZL (deleted in azoospermia like): ExTRI2; PMID 35345626
- DLX2 (distal-less homeobox 2): ExTRI2; PMID 26795843
- DPPA3 (developmental pluripotency associated 3): ExTRI2; PMID 35345626
- HES1 (hes family bHLH transcription factor 1): ExTRI2 (1 up, 1 down); PMID 37442513
- IL6 (interleukin 6): ExTRI2 (0 up, 3 down); PMID 25051986
- INA (internexin neuronal intermediate filament protein alpha): ExTRI2; PMID 19457133
- KDM1A (lysine demethylase 1A): ExTRI2; PMID 26795843, 36655746, 24843136
- MDM2 (MDM2 proto-oncogene): ExTRI2; PMID 36881716
- NEFH (neurofilament heavy chain): ExTRI2; PMID 19457133
- RUNX3 (RUNX family transcription factor 3): ExTRI2; PMID 25762306
- SHH (sonic hedgehog signaling molecule): ExTRI2; PMID 26795843
- SLC8A1 (solute carrier family 8 member A1): NTNU Curated; PMID 23069678
- TIAM1 (TIAM Rac1 associated GEF 1): ExTRI2; PMID 37707363
- YAP1 (Yes1 associated transcriptional regulator): ExTRI2 (0 up, 2 down); PMID 37739954

Targets with no sign in the literature, given a negative sign by the database's default rules (7):
- EPCAM (epithelial cell adhesion molecule): ExTRI2; PMID 25855382
- FOXA2 (forkhead box A2): ExTRI2; PMID 32430053
- HMG20A (high mobility group 20A): ExTRI2; PMID 34093866
- HSPA4 (heat shock protein family A (Hsp70) member 4): NTNU Curated; PMID 18657505
- MYC (MYC proto-oncogene, bHLH transcription factor): NTNU Curated; PMID 19522008
- NANOG (Nanog homeobox): ExTRI2; PMID 33296673
- SOX17 (SRY-box transcription factor 17): ExTRI2; PMID 32430053
